A biochemical reaction

[Equation]
1,5-Anhydro-D-fructose <=> 1,5-Anhydro-4-deoxy-D-glycero-hex-3-en-2-ulose + H2O

[Compounds]
H2O (C00001, H2O)
1,5-Anhydro-D-fructose (C06485, C6H10O5)
1,5-Anhydro-4-deoxy-D-glycero-hex-3-en-2-ulose (C19822, C6H8O4)

[Substrate-product pairs]
1,5-Anhydro-D-fructose / 1,5-Anhydro-4-deoxy-D-glycero-hex-3-en-2-ulose (RC01448)

This reaction is 1,5-anhydro-D-fructose hydro-lyase (ascopyrone-M-forming).
KEGG reaction R09694

[Enzymes]
aldos-2-ulose dehydratase (EC 4.2.1.110)
1,5-anhydro-D-fructose dehydratase (EC 4.2.1.111)

[Comment]
the first step of two-step reaction (see R09696, R09694+R09695)

[Cross-references]
RHEA: 15728
